CLDN24
Organism: Homo sapiens
Protein name: Claudin-24

Ligands in cell-cell communication lists:
CLDN24 (Claudin-24): listed by NicheNet v1, NicheNet v2